A KEGG ortholog group

Functional classification
* KEGG Orthology (KO) > Brite Hierarchies > Protein families: signaling and cellular processes > Domain-containing proteins not elsewhere classified
* Domain-containing proteins not elsewhere classified > Other domain-containing proteins > HEAT repeat domain-containing proteins

The ortholog described above: HEAT repeat-containing protein 4
KEGG ortholog K24813
Symbol: HEATR4

Genes in model organisms
* Homo sapiens (human): HEATR4
* Mus musculus (house mouse): Heatr4
* Rattus norvegicus (rat): Heatr4
* Danio rerio (zebrafish): heatr4

References
* Li J et al. Systematic mapping and functional analysis of a family of human epididymal secretory sperm-located proteins. Mol Cell Proteomics 9:2517-28 (2010) PMID:20736409
